MNXR131948: maleimide hydrolase

Reaction: glutaramic acid (MNXM18160) = piperidine-2,6-dione (MNXM76926) + H2O (WATER)
Mass and charge balanced.
EC numbers: 3.5.2.16 (maleimide hydrolase)

The same reaction in each source database:
- SABIO-RK 13326: H2O + Glutarimide = Glutaramate
